Biosynthesis of streptophenazine 1, streptophenazine 2 in Streptomyces sp.

Organism: Streptomyces sp. (NCBI taxon 1931)
Biosynthetic class: PKS
Locus: OL619055.1
Annotation: completeness unknown, quality questionable.

Compounds
- streptophenazine 1
- streptophenazine 2

Genes, in cluster order
- dnrC (DICBBHBG_00001, UPA71901.1; 282 aa, + strand): aklanonic acid methyltransferase. predicted role: biosynthetic, additional; domains PCMT; EC 2.1.1.288
- DICBBHBG_00002 (UPA71902.1; 835 aa, + strand): putative HTH-type transcriptional regulator. predicted role: regulatory
- mbtB (DICBBHBG_00003, UPA71903.1; 107 aa, - strand): phenyloxazoline synthase. predicted role: biosynthetic, additional; domain order PP-binding; EC 6.3.2.-
- fabH (DICBBHBG_00004, UPA71904.1; 343 aa, - strand): 3-oxoacyl-[acyl-carrier-protein] synthase 3. predicted role: biosynthetic; domains ksIII; EC 2.3.1.180
- mprA (DICBBHBG_00005, UPA71905.1; 238 aa, + strand): response regulator MprA. predicted role: regulatory
- phzB2 (DICBBHBG_00006, UPA71906.1; 162 aa, + strand): phenazine biosynthesis protein PhzB 2. predicted role: biosynthetic; domains phzB
- aroH (DICBBHBG_00007, UPA71907.1; 391 aa, + strand): phospho-2-dehydro-3-deoxyheptonate aldolase. EC 2.5.1.54
- phzD (DICBBHBG_00008, UPA71908.1; 207 aa, + strand): phenazine biosynthesis protein PhzD. predicted role: biosynthetic, additional; EC 3.3.2.15
- phnA (DICBBHBG_00009, UPA71909.1; 627 aa, + strand): anthranilate synthase component 1, pyocyanine specific. predicted role: biosynthetic, additional; EC 4.1.3.27
- phzF (DICBBHBG_00010, UPA71910.1; 278 aa, + strand): trans-2,3-dihydro-3-hydroxyanthranilate isomerase. EC 5.3.3.17
- phzG (DICBBHBG_00011, UPA71911.1; 215 aa, + strand): phenazine biosynthesis protein PhzG. EC 1.4.-.-
- tycC (DICBBHBG_00012, UPA71912.1; 536 aa, + strand): tyrocidine synthase 3. predicted role: biosynthetic, additional; domain order AMP-binding
- mcrA (DICBBHBG_00013, UPA71913.1; 460 aa, + strand): mitomycin radical oxidase. predicted role: biosynthetic, additional; EC 1.5.3.-
- DICBBHBG_00014 (UPA71914.1; 118 aa, - strand): hypothetical protein. predicted role: biosynthetic, additional; domains thio_amide
- DICBBHBG_00015 (UPA71915.1; 390 aa, + strand): hypothetical protein. predicted role: biosynthetic, additional; domains AMP-binding
- DICBBHBG_00016 (UPA71916.1; 469 aa, + strand): hypothetical protein. predicted role: biosynthetic, additional
- metK (DICBBHBG_00017, UPA71917.1; 407 aa, + strand): s-adenosylmethionine synthase. EC 2.5.1.6
- adoK (DICBBHBG_00018, UPA71918.1; 326 aa, + strand): adenosine kinase. predicted role: biosynthetic, additional; EC 2.7.1.20
- metF (DICBBHBG_00019, UPA71919.1; 294 aa, + strand): 5,10-methylenetetrahydrofolate reductase. EC 1.5.1.20
- lgrB (DICBBHBG_00020, UPA71920.1; 108 aa, + strand): linear gramicidin synthase subunit B. predicted role: biosynthetic, additional; domain order PCP
- ppsE_1 (DICBBHBG_00021, UPA71921.1; 922 aa, + strand): phthiocerol synthesis polyketide synthase type I PpsE. predicted role: biosynthetic; domain order PKS_KS(Hybrid-KS) - PCP; EC 2.3.1.41
- pikAV (DICBBHBG_00022, UPA71922.1; 264 aa, + strand): thioesterase PikA5. predicted role: biosynthetic, additional; domain order Thioesterase; EC 3.1.2.-
- iolS (DICBBHBG_00023, UPA71923.1; 351 aa, + strand): aldo-keto reductase IolS. predicted role: biosynthetic, additional; EC 1.1.1.-
- ppsE_2 (DICBBHBG_00024, UPA71924.1; 781 aa, + strand): phthiocerol/phenolphthiocerol synthesis polyketide synthase type I PpsE. predicted role: biosynthetic; domain order PKS_KS(Hybrid-KS) - PKS_AT; EC 2.3.1.41
- ccr (DICBBHBG_00025, UPA71925.1; 414 aa, + strand): crotonyl-CoA reductase. predicted role: biosynthetic, additional; domain order PKS_ER; EC 1.3.1.86
- DICBBHBG_00026 (UPA71926.1; 583 aa, + strand): long-chain-fatty-acid--AMP ligase FadD26. predicted role: biosynthetic, additional; domain order CAL_domain; EC 6.2.1.-
- gltC (DICBBHBG_00027, UPA71927.1; 308 aa, + strand): HTH-type transcriptional regulator GltC. predicted role: regulatory
- cydA (DICBBHBG_00028, UPA71928.1; 442 aa, + strand): cytochrome bd ubiquinol oxidase subunit 1. EC 1.10.3.-
- cydB (DICBBHBG_00029, UPA71929.1; 324 aa, + strand): cytochrome bd-I ubiquinol oxidase subunit 2. EC 7.1.1.7

References: PMID 35422124, doi:10.1021/acs.jnatprod.1c01123